ModelSEED biochemistry: compounds

Caryophyllene (cpd06523): formula C15H24, charge 0, mass 204.0; SMILES C=C1CC/C=C(\C)CC[C@@H]2[C@@H]1CC2(C)C; InChIKey NPNUFJAVOOONJE-GFUGXAQUSA-N; synonyms (-)-(E)-beta-caryophyllene; (-)-beta-Caryophyllene; (-)-beta-caryophyllene; (1R,4E,9S)-4,11,11-trimethyl-8-methylidenebicyclo[7.2.0]undec-4-ene; (E)-beta-caryophylene; (E)-beta-caryophyllene; 8-methylene-4,11,11-(trimethyl)bicyclo[7.2.0]undec-4-ene; L-caryophyllene; KEGG C09629; MetaCyc CPD-8230; ChEBI 10357; reaction: Farnesyldiphosphate => PPi + Caryophyllene (rxn12182)
Cedrol (cpd06525): formula C15H26O, charge 0, mass 222.0; SMILES C[C@@H]1CCC2C(C)(C)C3C[C@]21CC[C@]3(C)O; InChIKey SVURIXNDRWRAFU-GWFSLKOKSA-N; synonyms alpha-Cedrol; KEGG C09631; MetaCyc CPD-10757
Centarol (cpd06526): formula C15H26O2, charge 0, mass 238.0; SMILES CC1=CC[C@@H]2[C@H]([C@H]1O)C(C)(C)CCC[C@]2(C)O; InChIKey NUXLUAXOQWMFEE-CXTNEJHOSA-N; KEGG C09632
Chamazulene (cpd06527): formula C14H16, charge 0, mass 184.0; SMILES CCc1ccc(C)c2ccc(C)c-2c1; InChIKey GXGJIOMUZAGVEH-UHFFFAOYSA-N; synonyms 7-ethyl-1,4-dimethylazulene; dimethulene; KEGG C09633; MetaCyc CPD-21692
Rugosinone (cpd06528): formula C19H15NO6, charge 0, mass 353.0; SMILES COc1ccc(C(=O)c2nccc3cc4c(cc23)OCO4)c(O)c1OC; InChIKey MMPVUYPJIFYAEK-UHFFFAOYSA-N; synonyms 1,3-Dioxolo[4,5-g]isoquinolin-5-yl(2-hydroxy-3,4-dimethoxyphenyl)methanone; KEGG C09634
alpha-Chamigrene (cpd06529): formula C15H24, charge 0, mass 204.0; SMILES CC1=CC[C@@]2(CC1)C(C)=CCCC2(C)C; InChIKey SIBCECUUMHIAAM-OAHLLOKOSA-N; KEGG C09635; MetaCyc CPD-8245; reaction: Farnesyldiphosphate => PPi + alpha-Chamigrene (rxn24917)
Diffutin (cpd06530): formula C23H28O10, charge 0, mass 464.0; SMILES COc1ccc([C@@H]2CCc3c(O[C@@H]4O[C@H](CO)[C@@H](O)[C@H](O)[C@H]4O)cc(O)cc3O2)cc1OC; InChIKey ZNWIOJJMPZWSQO-YRDUZITASA-N; KEGG C09636
beta-Chamigrene (cpd06531): formula C15H24, charge 0, mass 204.0; SMILES C=C1CCCC(C)(C)[C@@]12CC=C(C)CC2; InChIKey WLNGPDPILFYWKF-OAHLLOKOSA-N; synonyms (-)-beta-Chamigrene; KEGG C09637
Cinnamodial (cpd06532): formula C17H24O5, charge 0, mass 308.0; SMILES CC(=O)O[C@@H]1C=C(C=O)[C@](O)(C=O)[C@@]2(C)CCCC(C)(C)[C@H]12; InChIKey UKLMEFSRPRDOLD-YQFWSFKMSA-N; KEGG C09638
Copaene (cpd06533): formula C15H24, charge 0, mass 204.0; SMILES CC1=CC[C@H]2[C@@H]3C(C(C)C)CC[C@@]2(C)C13; InChIKey VLXDPFLIRFYIME-PLWLXLEKSA-N; synonyms (-)-alpha-Copaene; (-)-alpha-copaene; 1,3-dimethyl-8-(1-methylethyl)-tricyclo[4.4.0.02,7]dec-3-ene; alpha-Copaene; alpha-copaene; KEGG C09639; MetaCyc CPD-8234; reaction: Farnesyldiphosphate <=> PPi + Copaene (rxn24910)
(-)-Salsoline (cpd06534): formula C11H16NO2, charge 1, mass 193.0; SMILES COc1cc2c(cc1O)CC[NH2+][C@H]2C; InChIKey YTPRLBGPGZHUPD-ZETCQYMHSA-O; KEGG C09640
7,4'-Dihydroxyflavan (cpd06535): formula C15H14O3, charge 0, mass 242.0; SMILES Oc1ccc([C@@H]2CCc3ccc(O)cc3O2)cc1; InChIKey YXMLGIGHGPSEKA-AWEZNQCLSA-N; KEGG C09641
Salsolinol (cpd06536): formula C10H14NO2, charge 1, mass 179.0; SMILES C[C@@H]1[NH2+]CCc2cc(O)c(O)cc21; InChIKey IBRKLUSXDYATLG-LURJTMIESA-O; synonyms (-)-Salsolinol; (-)-salsolinol; (S)-1,2,3,4-tetrahydro-1-methyl-6,7-Isoquinolinediol; (S)-salsolinol; 6,7-Isoquinolinediol, 1,2,3,4-tetrahydro-1-methyl-, (S)-; KEGG C09642; MetaCyc CPD-20748; reaction: Salsolinol => L-Dopa (rxn12089)
Sinomenine (cpd06537): formula C19H24NO4, charge 1, mass 329.0; SMILES COC1=C[C@@H]2[C@@H]3Cc4ccc(OC)c(O)c4[C@]2(CC[NH+]3C)CC1=O; InChIKey INYYVPJSBIVGPH-QHRIQVFBSA-O; KEGG C09643
2',6'-Dihydroxy-4'-methoxydihydrochalcone (cpd06538): formula C16H16O4, charge 0, mass 272.0; SMILES COc1cc(O)c(C(=O)CCc2ccccc2)c(O)c1; InChIKey MDMCODCJMHTFIZ-UHFFFAOYSA-N; KEGG C09644
Cuauhtemone (cpd06539): formula C15H24O3, charge 0, mass 252.0; SMILES CC(C)=C1C[C@@H]2[C@](C)(CC[C@@H](O)[C@@]2(C)O)CC1=O; InChIKey JYWBCQDZTOFWOI-TUVASFSCSA-N; KEGG C09645
7,3'-Dihydroxy-4'-methoxy-8-methylflavan (cpd06540): formula C17H18O4, charge 0, mass 286.0; SMILES COc1ccc([C@@H]2CCc3ccc(O)c(C)c3O2)cc1O; InChIKey XVHKLOFEZNFSRF-HNNXBMFYSA-N; KEGG C09646
alpha-Cubebene (cpd06541): formula C15H24, charge 0, mass 204.0; SMILES CC1=CC[C@]23C1[C@H]2C(C(C)C)CC[C@H]3C; InChIKey XUEHVOLRMXNRKQ-RUOPDXTDSA-N; KEGG C09647; MetaCyc CPD-8739; reaction: Farnesyldiphosphate <=> PPi + alpha-Cubebene (rxn24999)
beta-Cubebene (cpd06542): formula C15H24, charge 0, mass 204.0; SMILES C=C1CC[C@@]23[C@@H]([C@@H]12)[C@H](C(C)C)CC[C@H]3C; InChIKey FSRZGYRCMPZNJF-KHMAMNHCSA-N; synonyms (-)-beta-cubebene; (3aS,3bR,4S,7R,7aR)-7-methyl-3-methylidene-4-(propan-2-yl)octahydro-1H-cyclopenta[1,3]cyclopropa[1,2]benzene; (3aS-(3aalpha,3bbata,4beta,7alpha,7aS*))-octahydro-7-methyl-3-methylene-4-(1-methylethyl)-1Hcyclopenta(1,3)cyclopropa(1,2)benzene; KEGG C09648; MetaCyc CPD-8803; ChEBI 10363; reaction: Farnesyldiphosphate <=> PPi + beta-Cubebene (rxn25031)
alpha-Curcumene (cpd06543): formula C15H22, charge 0, mass 202.0; SMILES CC(C)=CCC[C@@H](C)c1ccc(C)cc1; InChIKey VMYXUZSZMNBRCN-CQSZACIVSA-N; synonyms (-)-alpha-Curcumene; (-)-alpha-curcumene; (R)-(-)-alpha-curcumene; (R)-1-(1,5-Dimethyl-4-hexenyl)-4-methylbenzene; 4-[(1R)-1,5-dimethylhex-4-enyl]-1-methylbenzene; Benzene, 1-(1,5-dimethyl-4-hexenyl)-4-methyl-, (R)-; l-alpha-Curcumene; KEGG C09649; MetaCyc CPD-14200
7,4'-Dihydroxy-8-methylflavan (cpd06544): formula C16H16O3, charge 0, mass 256.0; SMILES Cc1c(O)ccc2c1O[C@H](c1ccc(O)cc1)CC2; InChIKey GDHZZZRERDPSTA-HNNXBMFYSA-N; KEGG C09650
Cycloeudesmol (cpd06545): formula C15H26O, charge 0, mass 222.0; SMILES C[C@H]1CCC[C@]2(C)CC[C@@]3(C(C)(C)O)C[C@@]123; InChIKey JUXDFQMZOFALSA-PMOUVXMZSA-N; KEGG C09651
Daucol (cpd06546): formula C15H26O2, charge 0, mass 238.0; SMILES CC(C)[C@H]1CC[C@]2(C)C[C@H](O)[C@]3(C)CC[C@]12O3; InChIKey VLIUMVVQGMLOJG-SEBNEYGDSA-N; KEGG C09652
Debneyol (cpd06547): formula C15H26O2, charge 0, mass 238.0; SMILES C[C@@H]1CCCC2=CC[C@@H](C(C)(O)CO)C[C@@]21C; InChIKey XJXXJYGANFEEDD-NMFUWQPSSA-N; KEGG C09653
Tetrandrine (cpd06548): formula C38H44N2O6, charge 2, mass 624.0; SMILES COc1ccc2cc1Oc1ccc(cc1)C[C@H]1c3cc(c(OC)cc3CC[NH+]1C)Oc1c(OC)c(OC)cc3c1[C@H](C2)[NH+](C)CC3; InChIKey WVTKBKWTSCPRNU-KYJUHHDHSA-P; synonyms (+)-Tetrandrine; KEGG C09654; reaction: 2 (S)-N-Methylcoclaurine <=> Tetrandrine (rxn12105)
Thalicarpine (cpd06549): formula C41H50N2O8, charge 2, mass 696.0; SMILES COc1cc(C[C@H]2c3cc(OC)c(OC)cc3CC[NH+]2C)c(Oc2cc3c(cc2OC)-c2c(OC)c(OC)cc4c2[C@H](C3)[NH+](C)CC4)cc1OC; InChIKey ZCTJIMXXSXQXRI-KYJUHHDHSA-P; KEGG C09655
Thalidasine (cpd06550): formula C39H46N2O7, charge 2, mass 654.0; SMILES COc1ccc2cc1Oc1ccc(cc1)C[C@H]1c3cc(OC)c(OC)c(c3CC[NH+]1C)Oc1c(OC)c(OC)cc3c1[C@H](C2)[NH+](C)CC3; InChIKey SVQMVSCWYACSCP-KYJUHHDHSA-P; KEGG C09656
Dehydrojuvabione (cpd06551): formula C16H24O3, charge 0, mass 264.0; SMILES COC(=O)C1=CC[C@H]([C@H](C)CC(=O)C=C(C)C)CC1; InChIKey DEMNMQDWPCIOLA-OLZOCXBDSA-N; synonyms (4R)-4-[(1R)-1,5-Dimethyl-3-oxo-4-hexenyl]-1-cyclohexene-1-carboxylic acid methyl ester; KEGG C09657
Dehydromyodesmone (cpd06552): formula C15H18O2, charge 0, mass 230.0; SMILES CC(C)=CC(=O)C1=C(c2ccoc2)CC[C@@H]1C; InChIKey UFRHZDWJDMQBIC-NSHDSACASA-N; KEGG C09658
Thalmine (cpd06553): formula C37H42N2O6, charge 2, mass 610.0; SMILES COc1ccc2cc1Oc1ccc(cc1)C[C@H]1c3cc(OC)c(O)c(c3CC[NH+]1C)Oc1cc3c(cc1OC)CC[NH+](C)[C@H]3C2; InChIKey CASHVZNATRNXDE-KYJUHHDHSA-P; KEGG C09659
Dehydrongaione (cpd06554): formula C15H20O3, charge 0, mass 248.0; SMILES CC(C)=CC(=O)C[C@@]1(C)CC[C@@H](c2ccoc2)O1; InChIKey QQYXBLIHHIHFCW-LSDHHAIUSA-N; KEGG C09660
Thalsimine (cpd06555): formula C38H41N2O7, charge 1, mass 637.0; SMILES COc1ccc2cc1Oc1ccc(cc1)CC1=NCCc3cc(OC)c(cc31)Oc1c(OC)c(OC)c(OC)c3c1[C@H](C2)[NH+](C)CC3; InChIKey YWNUNVSMOKMJMG-LJAQVGFWSA-O; KEGG C09661
Diacetoxyscirpenol (cpd06556): formula C19H26O7, charge 0, mass 366.0; SMILES CC(=O)OC[C@]12CCC(C)=C[C@H]1O[C@@H]1[C@H](O)[C@@H](OC(C)=O)[C@]2(C)[C@]12CO2; InChIKey AUGQEEXBDZWUJY-NMAPUUFXSA-N; KEGG C09662
alpha-Eudesmol (cpd06557): formula C15H26O, charge 0, mass 222.0; SMILES CC1=CCC[C@]2(C)CC[C@@H](C(C)(C)O)C[C@@H]12; InChIKey FCSRUSQUAVXUKK-VNHYZAJKSA-N; synonyms (2R,4aR,8aR)-1,2,3,4,4a,5,6,8a-octahydro-alpha,alpha,4a,8-tetramethyl-2-naphthalenemethanol; 2-[(2R,4aR,8aR)-4a,8-dimethyl-1,2,3,4,4a,5,6,8a-octahydronaphthalen-2-yl]propan-2-ol; eudesm-3-en-11-ol; KEGG C09663; MetaCyc CPD-11430; ChEBI 10278; reaction: H2O + Farnesyldiphosphate => PPi + alpha-Eudesmol (rxn16630)
beta-Eudesmol (cpd06558): formula C15H26O, charge 0, mass 222.0; SMILES C=C1CCC[C@]2(C)CC[C@@H](C(C)(C)O)C[C@@H]12; InChIKey BOPIMTNSYWYZOC-VNHYZAJKSA-N; synonyms (2R,4aR,8aS)-decahydro-8-methylene-alpha,alpha,4a-trimethyl-2-naphthylmethanol; 2-[(2R,4aR,8aS)-4a-methyl-8-methylidenedecahydronaphthalen-2-yl]propan-2-ol; beta-selinenol; eudesm-4(14)-en-11-ol; KEGG C09664; MetaCyc CPD-11432; ChEBI 10417; reaction: H2O + Farnesyldiphosphate => PPi + beta-Eudesmol (rxn16367)
alpha-Farnesene (cpd06559): formula C15H24, charge 0, mass 204.0; SMILES C=C/C(C)=C/C/C=C(\C)CCC=C(C)C; InChIKey CXENHBSYCFFKJS-VDQVFBMKSA-N; synonyms (3E,6E)-3,7,11-trimethyldodeca-1,3,6,10-tetraene; (3E,6E)-alpha-Farnesene; (3E,6E)-alpha-farnesene; (E)-alpha-Farnesene; (E)-alpha-farnesene; (E,E)-alpha-farnesene; farnesane; trans,trans-alpha-farnesene; KEGG C09665; MetaCyc CPD-8764; ChEBI 10280; reaction: Farnesyldiphosphate => PPi + alpha-Farnesene (rxn14294)
Tiliacorine (cpd06561): formula C36H37N2O5, charge 1, mass 578.0; SMILES COc1ccc2cc1-c1cc(ccc1O)C[C@H]1c3cc4c(cc3CC[NH+]1C)Oc1c(OC)cc3c(c1O4)[C@H](C2)N(C)CC3; InChIKey DQIJJKSVYLLDQW-NSOVKSMOSA-O; KEGG C09667
Fumagillin (cpd06562): formula C26H33O7, charge -1, mass 457.0; SMILES CO[C@@H]1[C@H](OC(=O)/C=C/C=C/C=C/C=C/C(=O)[O-])CC[C@]2(CO2)[C@H]1[C@@]1(C)O[C@@H]1CC=C(C)C; InChIKey NGGMYCMLYOUNGM-CSDLUJIJSA-M; KEGG C09668; MetaCyc CPD0-1436
Trilobine (cpd06563): formula C35H35N2O5, charge 1, mass 563.0; SMILES COc1ccc2cc1Oc1ccc(cc1)C[C@@H]1[NH2+]CCc3cc(OC)c4c(c31)Oc1cc3c(cc1O4)CCN(C)[C@H]3C2; InChIKey XZAXGQMTBGFTFE-SVBPBHIXSA-O; KEGG C09669
Xylopine (cpd06564): formula C18H18NO3, charge 1, mass 295.0; SMILES COc1ccc2c(c1)C[C@H]1[NH2+]CCc3cc4c(c-2c31)OCO4; InChIKey RFWCCZDSXIZJMF-CQSZACIVSA-O; KEGG C09670
Xylopinine (cpd06565): formula C21H25NO4, charge 0, mass 355.0; SMILES COc1cc2c(cc1OC)CN1CCc3cc(OC)c(OC)cc3[C@@H]1C2; InChIKey YOAUKNYXWBTMMF-KRWDZBQOSA-N; synonyms Norcoralydine; KEGG C09671
Germacrene B (cpd06566): formula C15H24, charge 0, mass 204.0; SMILES CC(C)=C1C/C=C(\C)CC/C=C(\C)CC1; InChIKey GXEGJTGWYVZSNR-SJRHNVSNSA-N; synonyms (1E,4E)-germacra-1(10),4,7(11)-triene; (1E,4E)-germacrene B; (1E,5E)-1,5-dimethyl-8-(propan-2-ylidene)cyclodeca-1,5-diene; (1E,5E)-8-isopropylidene-1,5-dimethylcyclodeca-1,5-diene; (E,E)-germacrene B; (E,E)-1,5-Dimethyl-8-(1-methylethylidene)-1,5-cyclodecadiene; (E,E)-Germacrene B; (E,E)-germacra-1(10),4,7(11)-triene; KEGG C09672; MetaCyc CPD-8744; ChEBI 5337; reaction: Farnesyldiphosphate => PPi + Germacrene B (rxn12186)
Glutinosone (cpd06567): formula C14H20O2, charge 0, mass 220.0; SMILES C=C(C)[C@@H]1CCC2=CC(=O)[C@H](O)[C@@H](C)[C@@H]2C1; InChIKey AUWWCTMETLOZSD-HEQLZXTPSA-N; KEGG C09673
Ovalicin (cpd06568): formula C16H24O5, charge 0, mass 296.0; SMILES CO[C@@H]1C(=O)CC[C@]2(CO2)[C@@]1(O)[C@@]1(C)O[C@@H]1CC=C(C)C; InChIKey NESRXFGQJARQNM-OWYFMNJBSA-N; synonyms Graphinone; KEGG C09674
Guaiazulene (cpd06569): formula C15H18, charge 0, mass 198.0; SMILES Cc1ccc(C(C)C)cc2c(C)ccc1-2; InChIKey FWKQNCXZGNBPFD-UHFFFAOYSA-N; synonyms 1,4-Dimethyl-7-isopropylazulene; KEGG C09675
Guaiol (cpd06570): formula C15H26O, charge 0, mass 222.0; SMILES C[C@H]1CC[C@@H](C(C)(C)O)CC2=C1CC[C@@H]2C; InChIKey TWVJWDMOZJXUID-SDDRHHMPSA-N; KEGG C09676
Helminthosporal (cpd06571): formula C15H22O2, charge 0, mass 234.0; SMILES CC1=C(C=O)C2C(C(C)C)CCC1(C)C2C=O; InChIKey VQXZGZPEZBQXFZ-UHFFFAOYSA-N; KEGG C09677
Helminthosporol (cpd06572): formula C15H24O2, charge 0, mass 236.0; SMILES CC1=C(C=O)C2C(C(C)C)CCC1(C)C2CO; InChIKey JNDNSKMAFGPBFU-UHFFFAOYSA-N; KEGG C09678